Nocardicin E (cpd11944) in ModelSEED biochemistry

formula C19H16N3O7, charge -1, mass 398.0; SMILES O=C(N[C@H]1CN([C@@H](C(=O)[O-])c2ccc(O)cc2)C1=O)/C(=N/O)c1ccc(O)cc1; InChIKey NMMOYDKOFASOBV-ORWLQXDRSA-M

KEGG C01739; MetaCyc NOCARDICIN-E

Formed in:
- O2 + Nocardicin G => H2O + Nocardicin E (rxn45364)
Consumed in:
- S-Adenosyl-L-methionine + Nocardicin E <=> H+ + 5-Methylthioadenosine + Isonocardicin A (rxn06304, EC 2.5.1.38)